Relations of Homo sapiens APC in PhosphoSitePlus, through Pathway Commons

APC has its phosphorylation controlled by CDK2 [PMID 18669648, 19691289, 19703905, 20071362, 21712546, 22424773 and 7 more]; CSNK1A1 [PMID 12628243, 17910481]; CSNK1D [PMID 12628243, 17910481]; CSNK1E [PMID 11487578, 15327768, 22617229, 24722208]; CSNK1G1 [PMID 12628243, 17910481]; GSK3B [PMID 15327768, 17910481].
APC has its state changed by CSNK1A1 [PMID 9312064, 9482734, 10023673, 10421629, 10488109, 10581160 and 12 more]; CSNK1D [PMID 9312064, 9482734, 10023673, 10488109, 12000790, 12628243 and 2 more]; CSNK1E [PMID 9312064, 9482734, 10023673, 10488109, 11487578, 12000790 and 4 more]; GSK3B [PMID 9312064, 9482734, 10023673, 10421629, 10488109, 10581160 and 15 more].